Kinetic measurements of one enzymatic reaction
Citrobacter freundii: glycerone kinase (EC 2.7.1.29), dhaK (P45510). Source: Phosphoenolpyruvate- and ATP-dependent dihydroxyacetone kinases: covalent substrate-binding and kinetic mechanism (PMID 15476397).
  forward direction; concentration(ATP) 0.001 M, kcat/Km(Methylglyoxal) 333.3 M^-1 s^-1

Reaction: ATP + Methylglyoxal <-> ADP + Methylglyoxal phosphate (SABIO-RK)